A KEGG ortholog group

## Reactions catalysed
  L-Glutamine + H2O <=> L-Glutamate + Ammonia (R00256)
  2 ATP + L-Glutamine + HCO3- + H2O <=> 2 ADP + Orthophosphate + L-Glutamate + Carbamoyl phosphate (R00575)
  ATP + Carbamate <=> ADP + Carbamoyl phosphate (R01395)
  ATP + HCO3- <=> ADP + Carboxyphosphate (R10948)
  Ammonia + Carboxyphosphate <=> Carbamate + Orthophosphate (R10949)

## Pathways
  Arginine biosynthesis (map00220)
  Pyrimidine metabolism (map00240)
  Alanine, aspartate and glutamate metabolism (map00250)
  Metabolic pathways (map01100)
  Biosynthesis of secondary metabolites (map01110)
  Biosynthesis of cofactors (map01240)

## Modules
  De novo pyrimidine biosynthesis, glutamine (+ PRPP) => UMP (M00051)

## Functional classification
  Enzymes > 6. Ligases > 6.3  Forming carbon-nitrogen bonds > 6.3.5  Carbon-nitrogen ligases with glutamine as amido-N-donor > 6.3.5.5  carbamoyl-phosphate synthase (glutamine-hydrolysing)

Name of this ortholog: carbamoyl-phosphate synthase
KEGG ortholog K01954
EC: 6.3.5.5

## Cross-references
  GO: 0004088
